# Anthranilate synthase component 1 (trpE, b1264, UniProt P00895); also called Anthranilate synthase component I

Organism: Escherichia coli K-12 MG1655
EC: 4.1.3.27
General function: Involved in biosynthetic process
Specific function: Chorismate + L-glutamine = anthranilate + pyruvate + L-glutamate

## Metabolites
2-Aminobenzoic acid; Ammonia; Chorismate; Hydrogen ion; L-Glutamate; L-Glutamine; Pyruvic acid; Water

## Gene Ontology
Function: anthranilate synthase activity; carbon-carbon lyase activity; catalytic activity; lyase activity; oxo-acid-lyase activity
Process: biosynthetic process; metabolic process

## References
PMID 9097039, PMID 9278503, PMID 16738553, PMID 351195, PMID 4598537, PMID 7021857, PMID 7038627